Ethanolamine degradation in Escherichia coli (strain UTI89 / UPEC)

Class: Amine and polyamine degradation

Member: Ethanolamine ammonia-lyase small subunit, gene eutC (UTI89_C2773), UniProt Q1R8T1, EC 4.3.1.7
  ethanolamine = acetaldehyde + NH4(+) [RHEA:15313]
  Cofactors: adenosylcob(III)alamin
  Location: Bacterial microcompartment
  Function: Catalyzes the deamination of various vicinal amino-alcohols to oxo compounds. Allows this organism to utilize ethanolamine as the sole source of nitrogen and carbon in the presence of external vitamin B12.
  Evidence for the pathway: by sequence model
